DIABLO: pathway-derived functional interactions
Reactome functional interaction network. Organism: Homo sapiens.

DIABLO acts on and is inhibited (-) by [activation, inhibition, same complex, shared input] BIRC3.
DIABLO inhibits (-) [inhibition, same complex, same reaction, shared input] CYCS.
DIABLO inhibits (-) [inhibition, same complex, shared input] CASP7.
DIABLO inhibits and is inhibited by (-) [inhibition, same complex, same reaction, shared input] XIAP.
DIABLO is acted on by [activation] BAK1, BAX, BCL2.
DIABLO is functionally linked, without direction, to [activation, inhibition, same complex, shared input] APAF1, CASP9.
DIABLO is functionally linked, without direction, to [same complex, same reaction, shared input] CASP3.
DIABLO is functionally linked, without direction, to [same reaction] BCL2L1.
DIABLO is inhibited by (-) [inhibition, same complex, shared input] BIRC2.